Regulon: AraR regulon
Organism: Clostridium acetobutylicum ATCC 824
Source: RegPrecise 3
Regulator type: Transcription factor
Regulation mode: repressor
Size: 14 genes in 7 operons
Method: comparative genomics reconstruction; positions are relative to the first gene's start codon
Biological process: Arabinose utilization
Effector: Arabinose
Regulator family: GntR/Others
Regulator locus tag: CAC1340
Regulog: AraR - Clostridia-1

Regulated operons:
- arb43-araT. Sites: AAATTTATACGTATAAATTA at -201 (score 5.7); TAATATGTACGTATATATTA at -60 (score 5.3). Genes: arb43 (CAC1529): Alpha-L-arabinofuranosidase II precursor (EC 3.2.1.55); araT (CAC1530): putative arabinoside transporter.
- araD-araA. Sites: ATATTGATACGTATAAATTT at -430 (score 5.3); GAATTTATACGTATGAAAAT at -303 (score 4.7); ACATTTATAAGTACAAATTA at -272 (score 4.6). Genes: araD (CAC1341): L-ribulose-5-phosphate 4-epimerase (EC 5.1.3.4); araA (CAC1342): L-arabinose isomerase (EC 5.3.1.4).
- araE. Sites: CAATTCATACGTATAAAATC at -215 (score 4.6); ACATTTATACACATAAATAT at -182 (score 4.4). Genes: araE (CAC1339): Arabinose-proton symporter.
- abf3. Sites: ATATTTATACGTGTTAATTT at -300 (score 4.5); CATTTTATGGGTATATAATA at -228 (score 3.9). Genes: abf3 (CAC3436): Alpha-N-arabinofuranosidase (EC 3.2.1.55).
- araR. Sites: TAATTTGTACTTATAAATGT at -246 (score 4.6); ATTTTCATACGTATAAATTC at -215 (score 4.7); AAATTTATACGTATCAATAT at -88 (score 5.3). Genes: araR (CAC1340): Transcriptional repressor of arabinoside utilization operon, GntR family.
- ptk. Sites: AAATTTATACGTACAAATTA at -186 (score 5.8); TGACATATGCGTACAAATAT at -154 (score 4.6). Genes: ptk (CAC1343): Xylulose-5-phosphate phosphoketolase (EC 4.1.2.9).
- araK-araE/xylT-araA-CAC1347-tkt-epiA. Sites: AAATAGGTACGTACCATTTT at -103 (score 4.9); TGACATGTACGTACAAAAGT at -72 (score 4.5). Genes: araK (CAC1344): novel Ribulokinase (EC 2.7.1.16); araE/xylT (CAC1345): Arabinose-proton symporter; araA (CAC1346): L-arabinose isomerase (EC 5.3.1.4); CAC1347: Transaldolase (EC 2.2.1.2); tkt (CAC1348): Transketolase (EC 2.2.1.1); epiA (CAC1349): L-arabinose-specific 1-epimerase (mutarotase).
